Organism: Homo sapiens

Regulation collected from pathway and interaction resources:
- FOXO1 (Forkhead box protein O1) activates [this gene product] [ACSN, Wang; PMID 10492402, 12239572, 15766528, 18280257]
- FOXO3 (Forkhead box protein O3) activates [this gene product] [ACSN, SPIKE, Wang; PMID 10492402, 12239572, 15766528, 18280257]
- NFKB1 (Nuclear factor NF-kappa-B p105 subunit) activates [this gene product] [ACSN, Wang; PMID 10492402, 12239572, 15766528, 18280257]
- MAPK11 (Mitogen-activated protein kinase 11) acts on [this gene product] [PhosphoSite; PMID 23243068, 25578653, 27930699]
- CDK1 (Cyclin-dependent kinase 1) acts on [this gene product] [PhosphoSite, RLIMS-P, Sparser, iPTMnet; PMID 23243068, 25578653]
- CDK4 (Cyclin-dependent kinase 4) acts on [this gene product] [PhosphoSite, REACH, RLIMS-P, Sparser, iPTMnet; PMID 25578653, 29099803]
- FOXL2 (Forkhead box protein L2) activates [this gene product] [SPIKE; PMID 17360647, 19010791]
- DIP2A (Disco-interacting protein 2 homolog A) activates [this gene product] [SIGNOR; PMID 33781892]
- SIRT3 (NAD-dependent protein deacetylase sirtuin-3, mitochondrial) activates [this gene product] [SIGNOR; PMID 34929314]
- USP36 (Ubiquitin carboxyl-terminal hydrolase 36) activates [this gene product] [Lit-BM-17, SIGNOR; PMID 21268071]
- Signalling regulators without a cited paper, each inhibits [this gene product]: AKT1, TP53 [Wang]
- Signalling regulators without a cited paper, each activates [this gene product]: FOXO4, RELA, SIRT1 [Wang]
- NFKB1 complex induces transcription of [this gene product] [ExTRI, GEREDB, NTNU.Curated, TFactS, TRRUST; PMID 10492402, 10601319, 10614634, 10760955, 11880364, 14515147, 15308628, 15330761, 15517870, 16850160, 17085785, 18280257, 18779124, 19507253, 20649549, 21419216, 24047462, 7702755, 9372929, 9837861]
- NFKB1+NFKB2 complex induces transcription of [this gene product] [ExTRI, GEREDB, NTNU.Curated, TFactS, TRRUST; PMID 10492402, 10601319, 10614634, 10760955, 11880364, 14515147, 15308628, 15330761, 15517870, 16850160, 17085785, 18280257, 18779124, 19507253, 20649549, 21419216, 24047462, 7702755, 9372929, 9837861]
- NFKB1+REL complex induces transcription of [this gene product] [ExTRI, GEREDB, NTNU.Curated, TFactS, TRRUST; PMID 10492402, 10601319, 10614634, 10760955, 11880364, 14515147, 15308628, 15330761, 15517870, 16850160, 17085785, 18280257, 18779124, 19507253, 20649549, 21419216, 24047462, 7702755, 9372929, 9837861]
- NFKB1+RELA complex induces transcription of [this gene product] [ExTRI, GEREDB, NTNU.Curated, TFactS, TRRUST; PMID 10492402, 10601319, 10614634, 10760955, 11880364, 14515147, 15308628, 15330761, 15517870, 16850160, 17085785, 18280257, 18779124, 19507253, 20649549, 21419216, 24047462, 7702755, 9372929, 9837861]
- NFKB1+RELB complex induces transcription of [this gene product] [ExTRI, GEREDB, NTNU.Curated, TFactS, TRRUST; PMID 10492402, 10601319, 10614634, 10760955, 11880364, 14515147, 15308628, 15330761, 15517870, 16850160, 17085785, 18280257, 18779124, 19507253, 20649549, 21419216, 24047462, 7702755, 9372929, 9837861]
- NFKB2 complex induces transcription of [this gene product] [ExTRI, GEREDB, NTNU.Curated, TFactS, TRRUST; PMID 10492402, 10601319, 10614634, 10760955, 11880364, 14515147, 15308628, 15330761, 15517870, 16850160, 17085785, 18280257, 18779124, 19507253, 20649549, 21419216, 24047462, 7702755, 9372929, 9837861]
- NFKB2+REL complex induces transcription of [this gene product] [ExTRI, GEREDB, NTNU.Curated, TFactS, TRRUST; PMID 10492402, 10601319, 10614634, 10760955, 11880364, 14515147, 15308628, 15330761, 15517870, 16850160, 17085785, 18280257, 18779124, 19507253, 20649549, 21419216, 24047462, 7702755, 9372929, 9837861]
- NFKB2+RELA complex induces transcription of [this gene product] [ExTRI, GEREDB, NTNU.Curated, TFactS, TRRUST; PMID 10492402, 10601319, 10614634, 10760955, 11880364, 14515147, 15308628, 15330761, 15517870, 16850160, 17085785, 18280257, 18779124, 19507253, 20649549, 21419216, 24047462, 7702755, 9372929, 9837861]
- NFKB2+RELB complex induces transcription of [this gene product] [ExTRI, GEREDB, NTNU.Curated, TFactS, TRRUST; PMID 10492402, 10601319, 10614634, 10760955, 11880364, 14515147, 15308628, 15330761, 15517870, 16850160, 17085785, 18280257, 18779124, 19507253, 20649549, 21419216, 24047462, 7702755, 9372929, 9837861]
- REL complex induces transcription of [this gene product] [ExTRI, GEREDB, NTNU.Curated, TFactS, TRRUST; PMID 10492402, 10601319, 10614634, 10760955, 11880364, 14515147, 15308628, 15330761, 15517870, 16850160, 17085785, 18280257, 18779124, 19507253, 20649549, 21419216, 24047462, 7702755, 9372929, 9837861]
- RELA complex induces transcription of [this gene product] [ExTRI, GEREDB, NTNU.Curated, TFactS, TRRUST; PMID 10492402, 10601319, 10614634, 10760955, 11880364, 14515147, 15308628, 15330761, 15517870, 16850160, 17085785, 18280257, 18779124, 19507253, 20649549, 21419216, 24047462, 7702755, 9372929, 9837861]
- RELA+RELB complex induces transcription of [this gene product] [ExTRI, GEREDB, NTNU.Curated, TFactS, TRRUST; PMID 10492402, 10601319, 10614634, 10760955, 11880364, 14515147, 15308628, 15330761, 15517870, 16850160, 17085785, 18280257, 18779124, 19507253, 20649549, 21419216, 24047462, 7702755, 9372929, 9837861]
- RELB complex induces transcription of [this gene product] [ExTRI, GEREDB, NTNU.Curated, TFactS, TRRUST; PMID 10492402, 10601319, 10614634, 10760955, 11880364, 14515147, 15308628, 15330761, 15517870, 16850160, 17085785, 18280257, 18779124, 19507253, 20649549, 21419216, 24047462, 7702755, 9372929, 9837861]
- REL+RELA complex induces transcription of [this gene product] [ExTRI, GEREDB, NTNU.Curated, TFactS, TRRUST; PMID 10492402, 10601319, 10614634, 10760955, 11880364, 14515147, 15308628, 15330761, 15517870, 16850160, 17085785, 18280257, 18779124, 19507253, 20649549, 21419216, 24047462, 7702755, 9372929, 9837861]
- REL+RELB complex induces transcription of [this gene product] [ExTRI, GEREDB, NTNU.Curated, TFactS, TRRUST; PMID 10492402, 10601319, 10614634, 10760955, 11880364, 14515147, 15308628, 15330761, 15517870, 16850160, 17085785, 18280257, 18779124, 19507253, 20649549, 21419216, 24047462, 7702755, 9372929, 9837861]
- SP1 (Transcription factor Sp1) activates (majority of sources) or inhibits [this gene product] [ExTRI, ReMap, SIGNOR, TFactS, TRRD, TRRUST, DoRothEA confidence A; PMID 10669635, 11560779, 11853549, 11912921, 12083788, 12388080, 15706661, 15869407, 16740634, 18779124, 21419216, 22009531, 23500038, 23784082, 23834335, 7702755]
- RELA (Transcription factor p65) induces transcription of [this gene product] [ExTRI, GEREDB, NTNU.Curated, ReMap, TRRUST, DoRothEA confidence A; PMID 10760955, 11880364, 14515147, 15330761, 16850160, 17085785, 18779124, 19507253, 20061391, 24047462]
- TFAP2A (Transcription factor AP-2-alpha) represses transcription of [this gene product] [ExTRI, GOA, NTNU.Curated, TRRUST, DoRothEA confidence D; PMID 11278550, 11491651, 11853549, 11912921, 15598343, 18779124, 23500038, 7702755, 9199894]
- NFKB1 (Nuclear factor NF-kappa-B p105 subunit) induces transcription of [this gene product] [ARACNe-GTEx, ExTRI, TFactS, TRRUST, DoRothEA confidence A; PMID 11880364, 14515147, 15330761, 17085785, 17652337, 18779124, 19507253, 24068327]
- FOXO3 (Forkhead box protein O3) induces transcription of [this gene product] [DoRothEA-A, ExTRI, IntAct, KEGG, TFactS, TFe, DoRothEA confidence A; PMID 12239572, 15308628, 15674333, 24068327, 24339251]
- REL (Proto-oncogene c-Rel) induces transcription of [this gene product] [ExTRI, GEREDB, TRRUST, DoRothEA confidence D; PMID 11289144, 11880364, 12080470, 16027730, 17072339]
- EGR1 (Early growth response protein 1) induces transcription of [this gene product] [ExTRI, GEREDB, NTNU.Curated, PAZAR, DoRothEA confidence D; PMID 11511524, 11560779, 12083788, 19696404]
- FOSB+JUN complex induces transcription of [this gene product] [ExTRI, TFactS, TRRUST; PMID 15330761, 18779124, 9393747, 9837861]
- FOSB+JUNB complex induces transcription of [this gene product] [ExTRI, TFactS, TRRUST; PMID 15330761, 18779124, 9393747, 9837861]
- FOSB+JUND complex induces transcription of [this gene product] [ExTRI, TFactS, TRRUST; PMID 15330761, 18779124, 9393747, 9837861]
- FOSL1+JUN complex induces transcription of [this gene product] [ExTRI, TFactS, TRRUST; PMID 15330761, 18779124, 9393747, 9837861]
- FOSL1+JUNB complex induces transcription of [this gene product] [ExTRI, TFactS, TRRUST; PMID 15330761, 18779124, 9393747, 9837861]
- FOSL1+JUND complex induces transcription of [this gene product] [ExTRI, TFactS, TRRUST; PMID 15330761, 18779124, 9393747, 9837861]
- FOSL2+JUN complex induces transcription of [this gene product] [ExTRI, TFactS, TRRUST; PMID 15330761, 18779124, 9393747, 9837861]
- FOSL2+JUNB complex induces transcription of [this gene product] [ExTRI, TFactS, TRRUST; PMID 15330761, 18779124, 9393747, 9837861]
- FOSL2+JUND complex induces transcription of [this gene product] [ExTRI, TFactS, TRRUST; PMID 15330761, 18779124, 9393747, 9837861]
- FOS+JUN complex induces transcription of [this gene product] [ExTRI, TFactS, TRRUST; PMID 15330761, 18779124, 9393747, 9837861]
- FOS+JUNB complex induces transcription of [this gene product] [ExTRI, TFactS, TRRUST; PMID 15330761, 18779124, 9393747, 9837861]
- FOS+JUND complex induces transcription of [this gene product] [ExTRI, TFactS, TRRUST; PMID 15330761, 18779124, 9393747, 9837861]
- JUN complex induces transcription of [this gene product] [ExTRI, TFactS, TRRUST; PMID 15330761, 18779124, 9393747, 9837861]
- JUNB complex induces transcription of [this gene product] [ExTRI, TFactS, TRRUST; PMID 15330761, 18779124, 9393747, 9837861]
- JUNB+JUND complex induces transcription of [this gene product] [ExTRI, TFactS, TRRUST; PMID 15330761, 18779124, 9393747, 9837861]
- JUND complex induces transcription of [this gene product] [ExTRI, TFactS, TRRUST; PMID 15330761, 18779124, 9393747, 9837861]
- JUN+JUNB complex induces transcription of [this gene product] [ExTRI, TFactS, TRRUST; PMID 15330761, 18779124, 9393747, 9837861]
- JUN+JUND complex induces transcription of [this gene product] [ExTRI, TFactS, TRRUST; PMID 15330761, 18779124, 9393747, 9837861]
- AR (Androgen receptor) induces transcription of [this gene product] [ExTRI, HTRIdb; PMID 18829485, 20610535]
- FOXO1 (Forkhead box protein O1) induces transcription of [this gene product] [GEREDB, KEGG; PMID 17408630, 18420577]
- NFE2L2 (Nuclear factor erythroid 2-related factor 2) induces transcription of [this gene product] [ExTRI, SIGNOR, TRRUST, DoRothEA confidence D; PMID 18769717, 22493435]
- STAT3 (Signal transducer and activator of transcription 3) induces transcription of [this gene product] [ARACNe-GTEx, ENCODE-proximal, ExTRI, NTNU.Curated, ReMap, DoRothEA confidence C; PMID 19474327, 21940958]
- BTG2 (Protein BTG2) induces transcription of [this gene product] [SIGNOR; PMID 22493435]
- CREB1 (Cyclic AMP-responsive element-binding protein 1) induces transcription of [this gene product] [ExTRI, NTNU.Curated, ReMap, DoRothEA confidence D; PMID 17965603]
- DDB2 (DNA damage-binding protein 2) represses transcription of [this gene product] [TRRUST; PMID 18431487]
- FOXL2 (Forkhead box protein L2) induces transcription of [this gene product] [ExTRI, TFe, DoRothEA confidence A; PMID 19010791]
- FOXO4 (Forkhead box protein O4) induces transcription of [this gene product] [ExTRI, KEGG, TFe, TRRUST, DoRothEA confidence A; PMID 21536589]
- FOXP3 (Forkhead box protein P3) regulates transcription of [this gene product] [HTRIdb; PMID 20554955]
- JUN (Transcription factor Jun) induces transcription of [this gene product] [TFactS, TRRUST, DoRothEA confidence D; PMID 15330761]
- PPARA (Peroxisome proliferator-activated receptor alpha) induces transcription of [this gene product] [TRRUST, DoRothEA confidence D; PMID 19958503]
- PPARGC1A (Peroxisome proliferator-activated receptor gamma coactivator 1-alpha) induces transcription of [this gene product] [SIGNOR; PMID 20089851]
- SIRT1 (NAD-dependent protein deacetylase sirtuin-1) induces transcription of [this gene product] [SIGNOR; PMID 20089851]
- TFAP2C (Transcription factor AP-2 gamma) represses transcription of [this gene product] [ExTRI, GOA, PAZAR, DoRothEA confidence D; PMID 11278550]
- XBP1 (X-box-binding protein 1) induces transcription of [this gene product] [TRRUST, DoRothEA confidence D; PMID 17192397]
- hsa-miR-17-3p;hsa-miR-17* targets the mRNA of [this gene product] [miRTarBase; PMID 21203553, 27505139]
- hsa-miR-146a-3p targets the mRNA of [this gene product] [miRTarBase; PMID 31416388]
- hsa-miR-212-3p targets the mRNA of [this gene product] [miRTarBase; PMID 23583431]
- hsa-miR-222-3p targets the mRNA of [this gene product] [miR2Disease, miRTarBase, miRecords; PMID 19487542]
- hsa-miR-377-3p targets the mRNA of [this gene product] [miRTarBase; PMID 18716028]
- Small molecules without a cited paper, each acts on [this gene product]: 126941, 148124, 30323, 31703, 36314 [CancerDrugsDB]
- Phosphorylation at Thr79 by MAPK11 [PhosphoSite]
- Phosphorylation at Ser106 by CDK1 [PhosphoSite, RLIMS-P, Sparser; PMID 23243068, 25578653]; CDK4 [PhosphoSite, REACH, RLIMS-P, Sparser; PMID 25578653, 29099803]; MAPK11 [PhosphoSite]
- Binding partners, no direction known: FOXA2 [KEGG]; FOXO6 [KEGG]; GET4 [HPRD, SPIKE; PMID 16169070]; NOL12 [HPRD, SPIKE; PMID 16169070, 17145710]; RAB4A [HPRD, SPIKE; PMID 123234, 16169070]; RPS3A [HPRD, SPIKE; PMID 16169070]; [this gene product] [HINT, HPRD, Lit-BM-17; PMID 10488113, 10852710, 11580280, 12627943, 1394426, 14638684, 15170341, 16150974, 18044968, 18373354, 19265433, 19822147, 28461152, 28711502, 33824320, 37839702, 8495200, 8605177, 9537987, 9537988, 2738919, 21988832]

Intercellular roles and location: intracellular

Target: SOD2
Identifier: P04179
Protein name: Superoxide dismutase [Mn], mitochondrial